Mitochondria copper homeostasis

Organism: Plasmodium falciparum 3D7
Source: Malaria Parasite Metabolic Pathways (MPMP)

Category: Physiology > Mitochondrial functions

Proteins in the map:
- COX: PF3D7_0708700 (cytochrome c oxidase subunit 4, putative, Cox4); PF3D7_0708900 (protein SCO1, putative)
- COX (EC 1.9.3.1): PF3D7_0927800 (COX5B cytochrome c oxidase subunit 5B, putative); PF3D7_0928000 (COX6b cytochrome c oxidase subunit 6B, putative); PF3D7_1361700 (cytochrome c oxidase subunit 2a, putative); PF3D7_1430900 (cytochrome c oxidase subunit 2b, putative); mal_mito_2 (COX 1 cytochrome c oxidase subunit I)
- COX11 (EC 1.9.3.1): PF3D7_1475300 (COX11 cytochrome c oxidase assembly protein putative)
- COX17: PF3D7_1025600 (COX17 cytochrome c oxidase copper chaperone, putative)
- COX19: PF3D7_1201800 (COX19 cytochrome c oxidase assembly protein, putative)
- SCO1: PF3D7_0708900 (protein SCO1, putative)
